Tetrachlorodibenzodioxin (part 39 of 41)
Mus musculus, Comparative Toxicogenomics Database, MeSH D013749

- [Tetrachlorodibenzodioxin co-treated with Ethinyl Estradiol] results in increased expression of TRIM11 mRNA (PMID 17942748)
- [Tetrachlorodibenzodioxin co-treated with Ethinyl Estradiol] results in increased expression of TRIM27 mRNA (PMID 17942748)
- [Tetrachlorodibenzodioxin co-treated with Ethinyl Estradiol] results in increased expression of TRIM32 mRNA (PMID 17942748)
- [Tetrachlorodibenzodioxin co-treated with Ethinyl Estradiol] results in increased expression of TRIM39 mRNA (PMID 17942748)
- [Tetrachlorodibenzodioxin co-treated with Ethinyl Estradiol] results in increased expression of TRIM41 mRNA (PMID 17942748)
- [Tetrachlorodibenzodioxin co-treated with Ethinyl Estradiol] results in increased expression of TRIM54 mRNA (PMID 17942748)
- [Tetrachlorodibenzodioxin co-treated with Ethinyl Estradiol] results in increased expression of TRIM69 mRNA (PMID 17942748)
- [Tetrachlorodibenzodioxin co-treated with Lipopolysaccharides] results in increased methylation of TRIO gene (PMID 21212295)
- TRIP11 protein affects the susceptibility to Tetrachlorodibenzodioxin (PMID 15485806)
- [Tetrachlorodibenzodioxin co-treated with Ethinyl Estradiol] results in increased expression of TRIP12 mRNA (PMID 17942748)
- [Tetrachlorodibenzodioxin co-treated with Ethinyl Estradiol] results in increased expression of TRIP13 mRNA (PMID 17942748)
- [Tetrachlorodibenzodioxin co-treated with Ethinyl Estradiol] results in increased expression of TRIP6 mRNA (PMID 17942748)
- [Tetrachlorodibenzodioxin co-treated with Ethinyl Estradiol] results in increased expression of TRMT1 mRNA (PMID 17942748)
- [Tetrachlorodibenzodioxin co-treated with Ethinyl Estradiol] results in increased expression of TRMT10A mRNA (PMID 17942748)
- [Tetrachlorodibenzodioxin co-treated with Ethinyl Estradiol] results in increased expression of TRMT10B mRNA (PMID 17942748)
- [Tetrachlorodibenzodioxin co-treated with Ethinyl Estradiol] results in increased expression of TRMT2A mRNA (PMID 17942748)
- [Tetrachlorodibenzodioxin co-treated with 4-(N-methyl-N-nitrosamino)-1-(3-pyridyl)-1-butanone] results in increased expression of TRP53 mRNA (PMID 21167638)
- [Tetrachlorodibenzodioxin co-treated with Ethinyl Estradiol] results in increased expression of TRP53 mRNA (PMID 17942748)
- TRP53 protein affects the susceptibility to Tetrachlorodibenzodioxin (PMID 10802220)
- [Tetrachlorodibenzodioxin co-treated with Ethinyl Estradiol] results in increased expression of TRP53INP2 mRNA (PMID 17942748)
- [Tetrachlorodibenzodioxin co-treated with Ethinyl Estradiol] results in increased expression of TRPC4AP mRNA (PMID 17942748)
- [Tetrachlorodibenzodioxin co-treated with Ethinyl Estradiol] results in increased expression of TRUB2 mRNA (PMID 17942748)
- [Tetrachlorodibenzodioxin affects the methylation of TSC22D1 intron] which results in decreased expression of TSC22D1 mRNA (PMID 33017471, 33017471)
- [Tetrachlorodibenzodioxin co-treated with 2,4,5,2',4',5'-hexachlorobiphenyl co-treated with Diethylhexyl Phthalate co-treated with bisphenol A] results in increased expression of TSC22D3 mRNA (PMID 32784060)
- [Tetrachlorodibenzodioxin co-treated with Ethinyl Estradiol] results in increased expression of TSEN34 mRNA (PMID 17942748)
- [Tetrachlorodibenzodioxin co-treated with Ethinyl Estradiol] results in increased expression of TSLP mRNA (PMID 17942748)
- [Tetrachlorodibenzodioxin co-treated with Ethinyl Estradiol] results in increased expression of TSN mRNA (PMID 17942748)
- [Tetrachlorodibenzodioxin co-treated with Ethinyl Estradiol] results in increased expression of TSPAN14 mRNA (PMID 17942748)
- [Tetrachlorodibenzodioxin co-treated with Ethinyl Estradiol] results in increased expression of TSPAN17 mRNA (PMID 17942748)
- [Tetrachlorodibenzodioxin co-treated with Ethinyl Estradiol] results in increased expression of TSPAN31 mRNA (PMID 17942748)
- [Tetrachlorodibenzodioxin co-treated with Ethinyl Estradiol] results in increased expression of TSPAN4 mRNA (PMID 17942748)
- [Tetrachlorodibenzodioxin co-treated with Ethinyl Estradiol] results in increased expression of TSPAN5 mRNA (PMID 17942748)
- [Tetrachlorodibenzodioxin co-treated with Ethinyl Estradiol] results in increased expression of TSPAN8 mRNA (PMID 17942748)
- [Tetrachlorodibenzodioxin co-treated with Ethinyl Estradiol] results in increased expression of TSSC4 mRNA (PMID 17942748)
- [Tetrachlorodibenzodioxin co-treated with Ethinyl Estradiol] results in increased expression of TSSK2 mRNA (PMID 17942748)
- [Tetrachlorodibenzodioxin co-treated with Ethinyl Estradiol] results in increased expression of TSSK4 mRNA (PMID 17942748)
- [Tetrachlorodibenzodioxin co-treated with Ethinyl Estradiol] results in increased expression of TST mRNA (PMID 17942748)
- [Tetrachlorodibenzodioxin co-treated with Ethinyl Estradiol] results in increased expression of TTC13 mRNA (PMID 17942748)
- [Tetrachlorodibenzodioxin co-treated with Ethinyl Estradiol] results in increased expression of TUBA1A mRNA (PMID 17942748)
- [Tetrachlorodibenzodioxin co-treated with Ethinyl Estradiol] results in increased expression of TUBA1C mRNA (PMID 17942748)
- [Tetrachlorodibenzodioxin co-treated with Ethinyl Estradiol] results in increased expression of TUBA2 mRNA (PMID 17942748)
- [Tetrachlorodibenzodioxin co-treated with Ethinyl Estradiol] results in increased expression of TUBA3A mRNA (PMID 17942748)
- [Tetrachlorodibenzodioxin co-treated with Ethinyl Estradiol] results in increased expression of TUBA8 mRNA (PMID 17942748)
- [Tetrachlorodibenzodioxin co-treated with Ethinyl Estradiol] results in increased expression of TUBB2A mRNA (PMID 17942748)
- 2-methyl-2H-pyrazole-3-carboxylic acid (2-methyl-4-o-tolylazophenyl)amide inhibits the reaction [Tetrachlorodibenzodioxin results in decreased expression of TUBB3 mRNA] (PMID 36782369)
- [Tetrachlorodibenzodioxin co-treated with Ethinyl Estradiol] results in increased expression of TUBB3 mRNA (PMID 17942748)
- Tetrachlorodibenzodioxin inhibits the reaction [Tretinoin results in increased expression of TUBB3 mRNA] (PMID 34627992)
- Tetrachlorodibenzodioxin inhibits the reaction [Tretinoin results in increased expression of TUBB3 protein] (PMID 34627992)
- [Tetrachlorodibenzodioxin co-treated with Ethinyl Estradiol] results in increased expression of TUBB5 mRNA (PMID 17942748)
- [Tetrachlorodibenzodioxin co-treated with Ethinyl Estradiol] results in increased expression of TUBG2 mRNA (PMID 17942748)
- [Tetrachlorodibenzodioxin co-treated with Ethinyl Estradiol] results in increased expression of TUBGCP2 mRNA (PMID 17942748)
- [Tetrachlorodibenzodioxin co-treated with Ethinyl Estradiol] results in increased expression of TUFM mRNA (PMID 17942748)
- [Tetrachlorodibenzodioxin co-treated with Ethinyl Estradiol] results in increased expression of TULP4 mRNA (PMID 17942748)
- [Tetrachlorodibenzodioxin co-treated with Ethinyl Estradiol] results in increased expression of TUSC2 mRNA (PMID 17942748)
- [Tetrachlorodibenzodioxin co-treated with Ethinyl Estradiol] results in increased expression of TUSC3 mRNA (PMID 17942748)
- Tetrachlorodibenzodioxin promotes the reaction [tributyltin results in decreased expression of TWIST1 mRNA] (PMID 22749964)
- [Tetrachlorodibenzodioxin co-treated with Ethinyl Estradiol] results in increased expression of TWIST2 mRNA (PMID 17942748)
- [Tetrachlorodibenzodioxin co-treated with Ethinyl Estradiol] results in increased expression of TWSG1 mRNA (PMID 17942748)
- [Tetrachlorodibenzodioxin co-treated with Ethinyl Estradiol] results in increased expression of TXN1 mRNA (PMID 17942748)
- [Tetrachlorodibenzodioxin co-treated with Ethinyl Estradiol] results in increased expression of TXN2 mRNA (PMID 17942748)
- [Tetrachlorodibenzodioxin co-treated with Ethinyl Estradiol] results in increased expression of TXNRD1 mRNA (PMID 17942748)
- [Tetrachlorodibenzodioxin co-treated with Ethinyl Estradiol] results in increased expression of TYK2 mRNA (PMID 17942748)
- [Decitabine co-treated with Tetrachlorodibenzodioxin] results in decreased expression of TYROBP mRNA (PMID 15251184)
- [Tetrachlorodibenzodioxin co-treated with Ethinyl Estradiol] results in increased expression of TYROBP mRNA (PMID 17942748)
- [Tetrachlorodibenzodioxin co-treated with Ethinyl Estradiol] results in increased expression of UACA mRNA (PMID 17942748)
- [Tetrachlorodibenzodioxin co-treated with Ethinyl Estradiol] results in increased expression of UBA2 mRNA (PMID 17942748)
- [Tetrachlorodibenzodioxin co-treated with Ethinyl Estradiol] results in decreased expression of UBA7 mRNA (PMID 17942748)
- [Tetrachlorodibenzodioxin co-treated with Ethinyl Estradiol] results in decreased expression of UBAC1 mRNA (PMID 17942748)
- [Tetrachlorodibenzodioxin co-treated with Lipopolysaccharides] results in decreased methylation of UBAC2 gene (PMID 21212295)
- [Tetrachlorodibenzodioxin co-treated with Ethinyl Estradiol] results in increased expression of UBAP2 mRNA (PMID 17942748)
- [Tetrachlorodibenzodioxin co-treated with Ethinyl Estradiol] results in increased expression of UBAP2L mRNA (PMID 17942748)
- [Tetrachlorodibenzodioxin co-treated with Ethinyl Estradiol] results in increased expression of UBC mRNA (PMID 17942748)
- [Tetrachlorodibenzodioxin co-treated with Ethinyl Estradiol] results in increased expression of UBE2C mRNA (PMID 17942748)
- [Tetrachlorodibenzodioxin co-treated with Ethinyl Estradiol] results in increased expression of UBE2D2 mRNA (PMID 17942748)
- [Tetrachlorodibenzodioxin co-treated with Ethinyl Estradiol] results in increased expression of UBE2D3 mRNA (PMID 17942748)
- [Tetrachlorodibenzodioxin co-treated with Ethinyl Estradiol] results in increased expression of UBE2E1 mRNA (PMID 17942748)
- [Tetrachlorodibenzodioxin co-treated with Ethinyl Estradiol] results in increased expression of UBE2G2 mRNA (PMID 17942748)
- [Tetrachlorodibenzodioxin co-treated with Ethinyl Estradiol] results in increased expression of UBE2H mRNA (PMID 17942748)
- [Tetrachlorodibenzodioxin co-treated with Ethinyl Estradiol] results in increased expression of UBE2J1 mRNA (PMID 17942748)
- [Tetrachlorodibenzodioxin co-treated with Ethinyl Estradiol] results in increased expression of UBE2K mRNA (PMID 17942748)
- Dactinomycin inhibits the reaction [Tetrachlorodibenzodioxin results in increased expression of UBE2L3 mRNA] (PMID 26318284)
- [Tetrachlorodibenzodioxin co-treated with Ethinyl Estradiol] results in increased expression of UBE2L3 mRNA (PMID 17942748)
- [Tetrachlorodibenzodioxin co-treated with Lipopolysaccharides] results in decreased expression of UBE2L6 mRNA (PMID 21212295)
- [Tetrachlorodibenzodioxin co-treated with Lipopolysaccharides] results in increased methylation of UBE2L6 gene (PMID 21212295)
- [Tetrachlorodibenzodioxin co-treated with Ethinyl Estradiol] results in increased expression of UBE2V2 mRNA (PMID 17942748)
- [Tetrachlorodibenzodioxin co-treated with Ethinyl Estradiol] results in increased expression of UBE3B mRNA (PMID 17942748)
- [Tetrachlorodibenzodioxin co-treated with Ethinyl Estradiol] results in increased expression of UBE3C mRNA (PMID 17942748)
- [Tetrachlorodibenzodioxin co-treated with Ethinyl Estradiol] results in increased expression of UBL3 mRNA (PMID 17942748)
- [Tetrachlorodibenzodioxin co-treated with Ethinyl Estradiol] results in increased expression of UBL5 mRNA (PMID 17942748)
- [Tetrachlorodibenzodioxin co-treated with Ethinyl Estradiol] results in increased expression of UBQLN1 mRNA (PMID 17942748)
- [Tetrachlorodibenzodioxin co-treated with Ethinyl Estradiol] results in increased expression of UBTD1 mRNA (PMID 17942748)
- [Tetrachlorodibenzodioxin co-treated with Ethinyl Estradiol] results in increased expression of UBTF mRNA (PMID 17942748)
- [Tetrachlorodibenzodioxin co-treated with Ethinyl Estradiol] results in increased expression of UBXD2 mRNA (PMID 17942748)
- [Tetrachlorodibenzodioxin co-treated with Ethinyl Estradiol] results in increased expression of UCK2 mRNA (PMID 17942748)
- [Tetrachlorodibenzodioxin co-treated with Ethinyl Estradiol] results in increased expression of UCKL1 mRNA (PMID 17942748)
- [Tetrachlorodibenzodioxin co-treated with Ethinyl Estradiol] results in increased expression of UCP2 mRNA (PMID 17942748)
- [Tetrachlorodibenzodioxin co-treated with Ethinyl Estradiol] results in increased expression of UGCG mRNA (PMID 17942748)
- [Tetrachlorodibenzodioxin co-treated with Ethinyl Estradiol] results in increased expression of UGGT1 mRNA (PMID 17942748)
- [Tetrachlorodibenzodioxin co-treated with Ethinyl Estradiol] results in increased expression of UGP2 mRNA (PMID 17942748)
- Dexamethasone promotes the reaction [Tetrachlorodibenzodioxin results in increased expression of UGT1A1 mRNA] (PMID 16155002)
- Sodium Acetate promotes the reaction [Tetrachlorodibenzodioxin results in increased expression of UGT1A1 mRNA] (PMID 31621310)
- [Tetrachlorodibenzodioxin co-treated with bisphenol A co-treated with 2,4,5,2',4',5'-hexachlorobiphenyl co-treated with Diethylhexyl Phthalate] inhibits the reaction [Dietary Fats results in increased expression of UGT1A1 mRNA] (PMID 23756648)
- [Tetrachlorodibenzodioxin co-treated with Ethinyl Estradiol] results in increased expression of UGT1A6 mRNA (PMID 17942748)
- 2,4,5,2',4',5'-hexachlorobiphenyl promotes the reaction [Tetrachlorodibenzodioxin results in increased expression of UGT1A6B mRNA] (PMID 21851831)
- [Tetrachlorodibenzodioxin co-treated with Ethinyl Estradiol] results in increased expression of UHRF1 mRNA (PMID 17942748)
- [Tetrachlorodibenzodioxin co-treated with Ethinyl Estradiol] results in increased expression of UIMC1 mRNA (PMID 17942748)
- [Tetrachlorodibenzodioxin co-treated with Ethinyl Estradiol] results in increased expression of ULK2 mRNA (PMID 17942748)
- [Tetrachlorodibenzodioxin co-treated with Ethinyl Estradiol] results in increased expression of UMPS mRNA (PMID 17942748)
- [Tetrachlorodibenzodioxin co-treated with Ethinyl Estradiol] results in increased expression of UNC50 mRNA (PMID 17942748)
- [Tetrachlorodibenzodioxin co-treated with Ethinyl Estradiol] results in increased expression of UNC5B mRNA (PMID 17942748)
- [Tetrachlorodibenzodioxin co-treated with Ethinyl Estradiol] results in increased expression of UNC5C mRNA (PMID 17942748)
- [Tetrachlorodibenzodioxin co-treated with Ethinyl Estradiol] results in increased expression of UPF1 mRNA (PMID 17942748)
- [Tetrachlorodibenzodioxin co-treated with Ethinyl Estradiol] results in increased expression of UPP1 mRNA (PMID 17942748)
- [Tetrachlorodibenzodioxin co-treated with Ethinyl Estradiol] results in increased expression of UQCR11 mRNA (PMID 17942748)
- [Tetrachlorodibenzodioxin co-treated with Ethinyl Estradiol] results in increased expression of UQCRB mRNA (PMID 17942748)
- [Tetrachlorodibenzodioxin co-treated with Ethinyl Estradiol] results in increased expression of UQCRC1 mRNA (PMID 17942748)
- [Tetrachlorodibenzodioxin co-treated with Ethinyl Estradiol] results in increased expression of UQCRFS1 mRNA (PMID 17942748)
- [Tetrachlorodibenzodioxin co-treated with Ethinyl Estradiol] results in increased expression of UQCRH mRNA (PMID 17942748)
- Iron-Dextran Complex promotes the reaction [Tetrachlorodibenzodioxin results in decreased activity of UROD protein] (PMID 9443932)
- [Tetrachlorodibenzodioxin co-treated with Ethinyl Estradiol] results in increased expression of USP1 mRNA (PMID 17942748)
- [Tetrachlorodibenzodioxin co-treated with 2,4,5,2',4',5'-hexachlorobiphenyl co-treated with Diethylhexyl Phthalate co-treated with bisphenol A] results in increased expression of USP2 mRNA (PMID 28433925)
- [Tetrachlorodibenzodioxin co-treated with Ethinyl Estradiol] results in decreased expression of USP2 mRNA (PMID 17942748)
- [Tetrachlorodibenzodioxin co-treated with Ethinyl Estradiol] results in increased expression of USP21 mRNA (PMID 17942748)
- [Tetrachlorodibenzodioxin affects the methylation of USP25 promoter] which results in increased expression of USP25 mRNA (PMID 33017471, 33017471)
- [Tetrachlorodibenzodioxin co-treated with Ethinyl Estradiol] results in increased expression of USP39 mRNA (PMID 17942748)
- [Tetrachlorodibenzodioxin co-treated with Ethinyl Estradiol] results in increased expression of USP4 mRNA (PMID 17942748)
- [Tetrachlorodibenzodioxin co-treated with Ethinyl Estradiol] results in increased expression of USP42 mRNA (PMID 17942748)
- [Tetrachlorodibenzodioxin co-treated with Ethinyl Estradiol] results in increased expression of USP48 mRNA (PMID 17942748)
- [Tetrachlorodibenzodioxin co-treated with Ethinyl Estradiol] results in increased expression of USP54 mRNA (PMID 17942748)
- [Tetrachlorodibenzodioxin co-treated with Ethinyl Estradiol] results in increased expression of USP7 mRNA (PMID 17942748)
- [Tetrachlorodibenzodioxin co-treated with Ethinyl Estradiol] results in increased expression of UTF1 mRNA (PMID 17942748)
- [Tetrachlorodibenzodioxin co-treated with Ethinyl Estradiol] results in increased expression of UTP14A mRNA (PMID 17942748)
- [Tetrachlorodibenzodioxin affects the methylation of UTP4 intron] which results in decreased expression of UTP4 mRNA (PMID 33017471, 33017471)
- [Tetrachlorodibenzodioxin co-treated with Ethinyl Estradiol] results in increased expression of UTS2R mRNA (PMID 17942748)
- [Tetrachlorodibenzodioxin co-treated with Ethinyl Estradiol] results in increased expression of VAMP8 mRNA (PMID 17942748)
- [Tetrachlorodibenzodioxin co-treated with Ethinyl Estradiol] results in increased expression of VASP mRNA (PMID 17942748)
- [Tetrachlorodibenzodioxin affects the methylation of VAT1L intron] which results in increased expression of VAT1L mRNA (PMID 33017471, 33017471)
- [Tetrachlorodibenzodioxin co-treated with Ethinyl Estradiol] results in increased expression of VAV1 mRNA (PMID 17942748)
- [Tetrachlorodibenzodioxin co-treated with Ethinyl Estradiol] results in increased expression of VBP1 mRNA (PMID 17942748)
- [Tetrachlorodibenzodioxin co-treated with Ethinyl Estradiol] results in increased expression of VCAM1 mRNA (PMID 17942748)
- [Tetrachlorodibenzodioxin co-treated with Ethinyl Estradiol] results in increased expression of VCP mRNA (PMID 17942748)
- [Tetrachlorodibenzodioxin co-treated with Ethinyl Estradiol] results in increased expression of VDAC1 mRNA (PMID 17942748)
- [Tetrachlorodibenzodioxin co-treated with Ethinyl Estradiol] results in increased expression of VDAC3 mRNA (PMID 17942748)
- 1-(5-Isoquinolinesulfonyl)-2-Methylpiperazine inhibits the reaction [Tetrachlorodibenzodioxin results in increased expression of VEGFA mRNA] (PMID 19063610)
- arachidonyltrifluoromethane promotes the reaction [Nifedipine inhibits the reaction [Tetrachlorodibenzodioxin results in increased expression of VEGFA mRNA]] (PMID 19063610)
- Colforsin promotes the reaction [Tetrachlorodibenzodioxin results in increased expression of VEGFA mRNA] (PMID 19063610)
- Genistein inhibits the reaction [Tetrachlorodibenzodioxin results in increased expression of VEGFA mRNA] (PMID 19063610)
- N-(2-(4-bromocinnamylamino)ethyl)-5-isoquinolinesulfonamide inhibits the reaction [Tetrachlorodibenzodioxin results in increased expression of VEGFA mRNA] (PMID 19063610)
- Tetradecanoylphorbol Acetate promotes the reaction [Tetrachlorodibenzodioxin results in increased expression of VEGFA mRNA] (PMID 19063610)
- Vanadates promotes the reaction [Tetrachlorodibenzodioxin results in increased expression of VEGFA mRNA] (PMID 19063610)
- [Tetrachlorodibenzodioxin co-treated with Ethinyl Estradiol] results in increased expression of VEZF1 mRNA (PMID 17942748)
- [Tetrachlorodibenzodioxin co-treated with Ethinyl Estradiol] results in increased expression of VGLL4 mRNA (PMID 17942748)
- [Tetrachlorodibenzodioxin co-treated with Ethinyl Estradiol] results in increased expression of VHL mRNA (PMID 17942748)
- [Tetrachlorodibenzodioxin co-treated with Ethinyl Estradiol] results in increased expression of VIM mRNA (PMID 17942748)
- [Tetrachlorodibenzodioxin co-treated with Ethinyl Estradiol] results in increased expression of VIPR2 mRNA (PMID 17942748)
- [Tetrachlorodibenzodioxin co-treated with Ethinyl Estradiol] results in increased expression of VKORC1 mRNA (PMID 17942748)
- [Tetrachlorodibenzodioxin co-treated with 2,4,5,2',4',5'-hexachlorobiphenyl co-treated with Diethylhexyl Phthalate co-treated with bisphenol A] results in increased expression of VNN1 mRNA (PMID 28433925)
- [Tetrachlorodibenzodioxin co-treated with Ethinyl Estradiol] results in increased expression of VNN3 mRNA (PMID 17942748)
- [Tetrachlorodibenzodioxin co-treated with Ethinyl Estradiol] results in increased expression of VPS16 mRNA (PMID 17942748)
- [Tetrachlorodibenzodioxin co-treated with Ethinyl Estradiol] results in increased expression of VPS28 mRNA (PMID 17942748)
- [Tetrachlorodibenzodioxin co-treated with Ethinyl Estradiol] results in increased expression of VPS29 mRNA (PMID 17942748)
- [Tetrachlorodibenzodioxin co-treated with Ethinyl Estradiol] results in increased expression of VPS33A mRNA (PMID 17942748)
- [Tetrachlorodibenzodioxin co-treated with Lipopolysaccharides] results in decreased methylation of WBP1 gene (PMID 21212295)
- [Tetrachlorodibenzodioxin co-treated with Ethinyl Estradiol] results in increased expression of WDR1 mRNA (PMID 17942748)
- [Tetrachlorodibenzodioxin co-treated with Ethinyl Estradiol] results in increased expression of WDR36 mRNA (PMID 17942748)
- [Tetrachlorodibenzodioxin co-treated with Ethinyl Estradiol] results in increased expression of WDR37 mRNA (PMID 17942748)
- [Tetrachlorodibenzodioxin co-treated with Ethinyl Estradiol] results in increased expression of WDR4 mRNA (PMID 17942748)
- [Tetrachlorodibenzodioxin co-treated with Ethinyl Estradiol] results in increased expression of WDR45 mRNA (PMID 17942748)
- [Tetrachlorodibenzodioxin co-treated with Ethinyl Estradiol] results in increased expression of WDR46 mRNA (PMID 17942748)
- [Tetrachlorodibenzodioxin co-treated with Ethinyl Estradiol] results in increased expression of WDR47 mRNA (PMID 17942748)
- [Tetrachlorodibenzodioxin co-treated with Ethinyl Estradiol] results in increased expression of WDR5 mRNA (PMID 17942748)
- [Tetrachlorodibenzodioxin co-treated with Ethinyl Estradiol] results in increased expression of WFDC1 mRNA (PMID 17942748)
- [Tetrachlorodibenzodioxin co-treated with Ethinyl Estradiol] results in increased expression of WFDC18 mRNA (PMID 17942748)
- [Tetrachlorodibenzodioxin co-treated with Ethinyl Estradiol] results in increased expression of WFS1 mRNA (PMID 17942748)
- [Tetrachlorodibenzodioxin co-treated with Ethinyl Estradiol] results in increased expression of WHRN mRNA (PMID 17942748)
- [Tetrachlorodibenzodioxin co-treated with Ethinyl Estradiol] results in increased expression of WNT3A mRNA (PMID 17942748)
- [Tetrachlorodibenzodioxin co-treated with Ethinyl Estradiol] results in increased expression of WNT4 mRNA (PMID 17942748)
- [Tetrachlorodibenzodioxin co-treated with Ethinyl Estradiol] results in increased expression of WNT6 mRNA (PMID 17942748)
- [Tetrachlorodibenzodioxin co-treated with Ethinyl Estradiol] results in increased expression of WRAP73 mRNA (PMID 17942748)
- [Tetrachlorodibenzodioxin co-treated with Ethinyl Estradiol] results in increased expression of WSB2 mRNA (PMID 17942748)
- [Tetrachlorodibenzodioxin co-treated with Lipopolysaccharides] results in increased methylation of WSCD1 gene (PMID 21212295)
- [Tetrachlorodibenzodioxin affects the methylation of WWOX intron] which results in decreased expression of WWOX mRNA (PMID 33017471, 33017471)
- [Tetrachlorodibenzodioxin co-treated with Ethinyl Estradiol] results in increased expression of XAB2 mRNA (PMID 17942748)
- [Tetrachlorodibenzodioxin co-treated with Ethinyl Estradiol] results in increased expression of XBP1 mRNA (PMID 17942748)
- Tetrachlorodibenzodioxin inhibits the reaction [Lipopolysaccharides results in increased expression of XBP1 mRNA] (PMID 18483191, 19675145)
- Tetrachlorodibenzodioxin inhibits the reaction [Lipopolysaccharides results in increased expression of XBP1 protein] (PMID 14600275)
- Tetrachlorodibenzodioxin inhibits the reaction [Lipopolysaccharides results in increased splicing of XBP1 mRNA] (PMID 18483191)
- [Tetrachlorodibenzodioxin co-treated with Ethinyl Estradiol] results in increased expression of XK mRNA (PMID 17942748)
- [Tetrachlorodibenzodioxin co-treated with Ethinyl Estradiol] results in increased expression of XPC mRNA (PMID 17942748)
- [Tetrachlorodibenzodioxin co-treated with Ethinyl Estradiol] results in increased expression of XPNPEP1 mRNA (PMID 17942748)
- [Tetrachlorodibenzodioxin co-treated with Ethinyl Estradiol] results in increased expression of XPNPEP2 mRNA (PMID 17942748)
- [Tetrachlorodibenzodioxin co-treated with Ethinyl Estradiol] results in increased expression of XRCC3 mRNA (PMID 17942748)
- [Tetrachlorodibenzodioxin affects the methylation of XRCC5 intron] which results in decreased expression of XRCC5 mRNA (PMID 33017471, 33017471)
- [Tetrachlorodibenzodioxin co-treated with Ethinyl Estradiol] results in increased expression of YARS1 mRNA (PMID 17942748)
- [Tetrachlorodibenzodioxin co-treated with Ethinyl Estradiol] results in increased expression of YBX3 mRNA (PMID 17942748)
- [Tetrachlorodibenzodioxin co-treated with Ethinyl Estradiol] results in increased expression of YIF1A mRNA (PMID 17942748)
- [Tetrachlorodibenzodioxin co-treated with Ethinyl Estradiol] results in increased expression of YPEL1 mRNA (PMID 17942748)
- [Tetrachlorodibenzodioxin co-treated with Ethinyl Estradiol] results in increased expression of YTHDF2 mRNA (PMID 17942748)
- [Tetrachlorodibenzodioxin co-treated with Ethinyl Estradiol] results in increased expression of YWHAB mRNA (PMID 17942748)
- [Tetrachlorodibenzodioxin co-treated with Ethinyl Estradiol] results in increased expression of YWHAE mRNA (PMID 17942748)
- [Tetrachlorodibenzodioxin co-treated with Ethinyl Estradiol] results in increased expression of YWHAH mRNA (PMID 17942748)
- [Tetrachlorodibenzodioxin co-treated with Ethinyl Estradiol] results in increased expression of YWHAQ mRNA (PMID 17942748)
- [Tetrachlorodibenzodioxin co-treated with Ethinyl Estradiol] results in increased expression of ZBTB48 mRNA (PMID 17942748)
- [Tetrachlorodibenzodioxin co-treated with Ethinyl Estradiol] results in increased expression of ZBTB7B mRNA (PMID 17942748)
- [Tetrachlorodibenzodioxin co-treated with Ethinyl Estradiol] results in increased expression of ZC3H3 mRNA (PMID 17942748)
- [Tetrachlorodibenzodioxin co-treated with Ethinyl Estradiol] results in increased expression of ZC3H7A mRNA (PMID 17942748)
- [Tetrachlorodibenzodioxin co-treated with Ethinyl Estradiol] results in increased expression of ZC3H8 mRNA (PMID 17942748)
- [Tetrachlorodibenzodioxin co-treated with Ethinyl Estradiol] results in increased expression of ZC3HAV1 mRNA (PMID 17942748)
- [Tetrachlorodibenzodioxin co-treated with Ethinyl Estradiol] results in increased expression of ZDHHC12 mRNA (PMID 17942748)
- [Tetrachlorodibenzodioxin co-treated with Ethinyl Estradiol] results in increased expression of ZDHHC14 mRNA (PMID 17942748)
- [Tetrachlorodibenzodioxin co-treated with Ethinyl Estradiol] results in increased expression of ZDHHC16 mRNA (PMID 17942748)
- [Tetrachlorodibenzodioxin co-treated with Ethinyl Estradiol] results in increased expression of ZDHHC3 mRNA (PMID 17942748)
- [Tetrachlorodibenzodioxin co-treated with Ethinyl Estradiol] results in increased expression of ZDHHC5 mRNA (PMID 17942748)
- [Tetrachlorodibenzodioxin co-treated with Ethinyl Estradiol] results in increased expression of ZDHHC9 mRNA (PMID 17942748)
- [Tetrachlorodibenzodioxin co-treated with Ethinyl Estradiol] results in increased expression of ZEB1 mRNA (PMID 17942748)
- [Tetrachlorodibenzodioxin co-treated with Ethinyl Estradiol] results in increased expression of ZFAND5 mRNA (PMID 17942748)
- [Tetrachlorodibenzodioxin co-treated with Ethinyl Estradiol] results in increased expression of ZFP105 mRNA (PMID 17942748)
- [Tetrachlorodibenzodioxin co-treated with Lipopolysaccharides] results in increased methylation of ZFP128 gene (PMID 21212295)
- [Tetrachlorodibenzodioxin co-treated with Ethinyl Estradiol] results in increased expression of ZFP148 mRNA (PMID 17942748)
- [Tetrachlorodibenzodioxin co-treated with Ethinyl Estradiol] results in increased expression of ZFP207 mRNA (PMID 17942748)
- [Tetrachlorodibenzodioxin co-treated with Ethinyl Estradiol] results in increased expression of ZFP212 mRNA (PMID 17942748)
- [Tetrachlorodibenzodioxin co-treated with Ethinyl Estradiol] results in increased expression of ZFP219 mRNA (PMID 17942748)
- [Tetrachlorodibenzodioxin co-treated with Ethinyl Estradiol] results in increased expression of ZFP330 mRNA (PMID 17942748)
- [Tetrachlorodibenzodioxin co-treated with Ethinyl Estradiol] results in increased expression of ZFP36 mRNA (PMID 17942748)
- [Tetrachlorodibenzodioxin co-treated with Ethinyl Estradiol] results in increased expression of ZFP367 mRNA (PMID 17942748)
- [Tetrachlorodibenzodioxin co-treated with Ethinyl Estradiol] results in increased expression of ZFP385A mRNA (PMID 17942748)
- [Tetrachlorodibenzodioxin co-treated with Ethinyl Estradiol] results in increased expression of ZFP410 mRNA (PMID 17942748)
- [Tetrachlorodibenzodioxin co-treated with Ethinyl Estradiol] results in increased expression of ZFP42 mRNA (PMID 17942748)
- [Tetrachlorodibenzodioxin co-treated with Ethinyl Estradiol] results in increased expression of ZFP423 mRNA (PMID 17942748)
- [Tetrachlorodibenzodioxin co-treated with Ethinyl Estradiol] results in increased expression of ZFP512 mRNA (PMID 17942748)
